Organism: Koribacter versatilis (strain Ellin345)

Sub-pathway: thiamine phosphate from 4-amino-2-methyl-5-diphosphomethylpyrimidine and 4-methyl-5-(2-phosphoethyl)-thiazole
Step 1 of 1: Thiamine-phosphate synthase, gene thiE (Acid345_3286), UniProt Q1ILG3, EC 2.5.1.3
  2-[(2R,5Z)-2-carboxy-4-methylthiazol-5(2H)-ylidene]ethyl phosphate + 4-amino-2-methyl-5-(diphosphooxymethyl)pyrimidine + 2 H(+) = thiamine phosphate + CO2 + diphosphate [RHEA:47844]
  2-(2-carboxy-4-methylthiazol-5-yl)ethyl phosphate + 4-amino-2-methyl-5-(diphosphooxymethyl)pyrimidine + 2 H(+) = thiamine phosphate + CO2 + diphosphate [RHEA:47848]
  4-methyl-5-(2-phosphooxyethyl)-thiazole + 4-amino-2-methyl-5-(diphosphooxymethyl)pyrimidine + H(+) = thiamine phosphate + diphosphate [RHEA:22328]
  Cofactors: Mg(2+)
  Function: Condenses 4-methyl-5-(beta-hydroxyethyl)thiazole monophosphate (THZ-P) and 2-methyl-4-amino-5-hydroxymethyl pyrimidine pyrophosphate (HMP-PP) to form thiamine monophosphate (TMP).
  Evidence for the pathway: by sequence model

Pathway: thiamine diphosphate biosynthesis (cofactor biosynthesis) in Koribacter versatilis (strain Ellin345).
